MNXR171472: [histone H3]-lysine(4) N-methyltransferase

Reaction: N(6)-methyl-L-lysyl(4)-[histone H3] (MNXM1091105) + S-adenosyl-L-homocysteine (MNXM1102167) = L-lysyl(4)-[histone H3] (MNXM1091108) + S-adenosyl-L-methionine (MNXM1363767)
Not balanced or not checked.
Compounds:
- N(6)-methyl-L-lysyl(4)-[histone H3] (MNXM1091105; rheaG:15543)
- S-adenosyl-L-homocysteine (MNXM1102167; chebi:57856), C14H20N6O5S, charge 0, SMILES NC1=NC=NC2=C1N=CN2[C@@H]1O[C@H](CSCC[C@H]([NH3+])C(=O)[O-])[C@@H](O)[C@H]1O
- L-lysyl(4)-[histone H3] (MNXM1091108; rheaG:15547)
- S-adenosyl-L-methionine (MNXM1363767; chebi:59789), C15H23N6O5S, charge 1, SMILES C[S+](CC[C@H]([NH3+])C(=O)[O-])C[C@H]1O[C@@H](N2C=NC3=C2N=CN=C3N)[C@H](O)[C@@H]1O
EC numbers: 2.1.1.364 ([histone H3]-lysine(4) N-methyltransferase)

The same reaction in each source database:
- Rhea 60264: L-lysyl(4)-[histone H3] + S-adenosyl-L-methionine = N(6)-methyl-L-lysyl(4)-[histone H3] + S-adenosyl-L-homocysteine + H(+)
